MNXR107494: (R)-malate hydro-lyase

Reaction: maleate + H2O = (R)-malate
Mass and charge balanced.
Compounds:
- maleate (MNXM1239; chebi:30780), C4H2O4, charge -2, SMILES O=C([O-])/C=C\C(=O)[O-]
- H2O (WATER; mnx:WATER), H2O, charge 0, SMILES [H]O[H]
- (R)-malate (MNXM1608; chebi:15588), C4H4O5, charge -2, SMILES O=C([O-])C[C@@H](O)C(=O)[O-]
EC numbers: 4.2.1.31 (maleate hydratase); 4.2.1.36 (homoaconitate hydratase)

The same reaction in each source database:
- KEGG R02419 ((R)-malate hydro-lyase): (R)-Malate <=> Maleic acid + H2O
- MetaCyc MALEATE-HYDRATASE-RXN: (R)-malate <= H2O + maleate
- Rhea 23692: (R)-malate = maleate + H2O
- SABIO-RK 2357: D-Malate = H2O + Maleate
- ModelSEED rxn01745 ((R)-Malate hydro-lyase; (R)-malate hydro-lyase; (R)-malate hydro-lyase (maleate-forming); D-malate hydro-lyase; R02419; malease; maleate hydratase): D-Malate = H2O + Maleate
